Organism: Homo sapiens
Source: DisGeNet, disease

Members (5):
CYP2D6, GCH1, NPY, NTS, PDE8B

Category: Catatonic Rigidity